EC 3.4.24.36: leishmanolysin

Other names: glycoprotein gp63; promastigote surface endopeptidase
Class: Hydrolases (EC 3.-.-.-) > Acting on peptide bonds (peptidases) (EC 3.4.-.-) > Metalloendopeptidases (EC 3.4.24.-)
Reaction catalysed:
- Preference for hydrophobic residues at P1 and P1' and basic residues at P2' and P3'. A model nonapeptide is cleaved at -Ala-Tyr-|-Leu-Lys-Lys-
Comments:
- A membrane-bound glycoprotein found on the promastigote of various species of Leishmania protozoans.
- Contains consensus sequence for a zinc binding site; Z-Tyr-Leu-NHOH is a strong inhibitor.
- The enzyme can activate its proenzyme by cleavage of the 100-Val-|-Val-101 bond.
- An acidic pH optimum is found with certain protein substrates.
- Belongs to peptidase family M8.
Cofactors recorded on its proteins: Zn(2+) (8)

Swiss-Prot proteins (8 in 8 organisms):
- Crithidia fasciculata: gp63 (Q06031)
- Leishmania amazonensis: gp63 (Q27673)
- Leishmania chagasi: gp63 (P15706)
- Leishmania donovani: gp63 (P23223)
- Leishmania guyanensis: gp63 (Q00689)
- Leishmania major: gp63 (P08148)
- Leishmania mexicana: gp63-C1 (P43150)
- Leishmania tropica: mspC (Q8MNZ1)
